Organism: Corynebacteriaceae
Source: RegPrecise 3
Regulator type: Transcription factor
Regulation mode: repressor
Genomes: Corynebacterium efficiens YS-314 (7 genes); Corynebacterium glutamicum ATCC 13032 (7 genes); Corynebacterium diphtheriae NCTC 13129 (7 genes); Corynebacterium jeikeium K411 (7 genes); Corynebacterium urealyticum DSM 7109 (7 genes); Corynebacterium aurimucosum ATCC 700975 (7 genes); Corynebacterium amycolatum SK46 (7 genes); Corynebacterium kroppenstedtii DSM 44385 (7 genes)
Most common sites: TTAGGGAACACTTGTGTTGTCTAA, CTAACCTGCACTTTTGTGGGTTAT, TTACGACACACTTTTGTTGTCTAA, TTAAGACACACTCTTGTTGTCTAA, TTAAGGAACACTAGTGTTGTCTAA, TTACGACACAATTATGTTGTCTAA

Regulated gene orthologs, most conserved first:
- sufR (Iron-sulfur cluster biogenesis transcriptional regulator SufR, ArsR family): 8 of 8 genomes (CE1687, cg1765, DIP1296, jk0985, cur_1006, cauri_1215, CORAM0001_0944, ckrop_0953)
- sufB (Iron-sulfur cluster assembly protein SufB): 8 of 8 genomes (CE1686, cg1764, DIP1295, jk0984, cur_1007, cauri_1216, CORAM0001_0945, ckrop_0952)
- sufD (Iron-sulfur cluster assembly protein SufD): 8 of 8 genomes (CE1685, cg1763, DIP1294, jk0983, cur_1008, cauri_1217, CORAM0001_0946, ckrop_0951)
- sufC (Iron-sulfur cluster assembly ATPase protein SufC): 8 of 8 genomes (CE1684, cg1762, DIP1293, jk0982, cur_1009, cauri_1218, CORAM0001_0947, ckrop_0950)
- sufS (Cysteine desulfurase (EC 2.8.1.7), SufS subfamily): 8 of 8 genomes (CE1683, cg1761, DIP1292, jk0981, cur_1010, cauri_1219, CORAM0001_0948, ckrop_0948)
- sufU (Iron-sulfur cluster assembly scaffold protein): 8 of 8 genomes (CE1682, cg1760, DIP1291, jk0980, cur_1011, cauri_1220, CORAM0001_0949, ckrop_0947)
- sufT (Predicted Fe-S cluster assembly protein): 8 of 8 genomes (CE1681, cg1759, DIP1290, jk0979, cur_1012, cauri_1221, CORAM0001_0950, ckrop_0946)

Regulog: SufR - Corynebacteriaceae
Biological process: Iron-sulfur cluster biogenesis
Effector: Iron-sulfur cluster redox state
Regulator family: ArsR
